ssDNA (Single Stranded DNA)
Signalling relations curated in SPIKE. Organism: Homo sapiens.

- Member of: ssDNA-RPA (complex); TOP1-3'ssDNA (complex)
- Upstream: Damage processing activates (+) ssDNA [Auclair 2009, PMID 19440044]
- Upstream: TREX1 activates (+) ssDNA [Hegde 2010, PMID 20714778] [Wang 2009, PMID 19617005]
- Upstream: SSB activates (+) ssDNA [Zharkov 2008, PMID 18259689]
- Upstream: dsDNA activates (+) ssDNA [McCabe 2009, PMID 19452447]
- Upstream: DSB activates (+) ssDNA by indirect [Hurley 2007, PMID 17312392]
- Downstream: ssDNA activates (+) End of the repair process [Iyer 2006, PMID 16464007]
- Downstream: ssDNA activates (+) RAD52 by physical interaction [Kagawa 2001, PMID 11454867]
- Downstream: ssDNA activates (+) RPA1 by physical interaction [Riches 2008, PMID 18644834]
- Interacts with: RAD51 [PMID 15703751]; RPA1 [PMID 15279788]; dsDNA [PMID 20006736]; FANCD2 [PMID 20538911]; NABP2 [PMID 18449195]; NABP1 [PMID 19605351]